Possible Homo sapiens genes, matched automatically to the figure's text: CERNA1, CERNA2, SMAD5, SMAD1, SMAD6, SMAD7, SMURF2, SMURF1, TGFBR1, SMAD2, SMAD3, E2F4, SP1, RHOA, ROCK1, PITX2

Caption: The TGF-beta signaling pathway annotated by ceRNA pairs of CDKN2B (p15). Orange node represents CNV-driven ceRNA. Blue nodes represent the ceRNA members of the CNV-driven ceRNA.
Paper: Identification of Dysregulated Competitive Endogenous RNA Networks Driven by Copy Number Variations in Malignant Gliomas. Jinyuan Xu, et al. Front Genet. 2019;10:1055. PMC6827427, Figure 6
Pathway figure: TGF-beta signaling pathway annotated by ceRNA pairs of CDKN2B (p15)
